A lipid-related gene of Macaca mulatta (LIPID MAPS Proteome Database).

Domains: Acyl-CoA N-acyltransferase; GNAT domain

This is Naa10, N(alpha)-acetyltransferase 10, NatA catalytic subunit (Macaca mulatta).